PDLIM7: innate immunity interactions
Curated in InnateDB. Organism: Homo sapiens.

ZDHHC7 interacts with PDLIM7 (physical association). anti tag coimmunoprecipitation, epithelial cell, embryonic kidney cell line, PMID 26186194